Organism: Limosilactobacillus fermentum (strain NBRC 3956 / LMG 18251) (Lactobacillus fermentum)

Member: Probable tRNA sulfurtransferase, gene thiI (LAF_0490), UniProt B2GAZ4, EC 2.8.1.4
  [ThiI sulfur-carrier protein]-S-sulfanyl-L-cysteine + a uridine in tRNA + 2 reduced [2Fe-2S]-[ferredoxin] + ATP + H(+) = [ThiI sulfur-carrier protein]-L-cysteine + a 4-thiouridine in tRNA + 2 oxidized [2Fe-2S]-[ferredoxin] + AMP + diphosphate [RHEA:24176]
  [ThiS sulfur-carrier protein]-C-terminal Gly-Gly-AMP + S-sulfanyl-L-cysteinyl-[cysteine desulfurase] + AH2 = [ThiS sulfur-carrier protein]-C-terminal-Gly-aminoethanethioate + L-cysteinyl-[cysteine desulfurase] + A + AMP + 2 H(+) [RHEA:43340]
  Location: Cytoplasm
  Evidence for the pathway: by sequence model

Sub-pathway: 4-methyl-5-(2-phosphoethyl)-thiazole from 5-(2-hydroxyethyl)-4-methylthiazole
Step 1 of 1: Hydroxyethylthiazole kinase, gene thiM (LAF_0803), UniProt B2GBV7, EC 2.7.1.50
  5-(2-hydroxyethyl)-4-methylthiazole + ATP = 4-methyl-5-(2-phosphooxyethyl)-thiazole + ADP + H(+) [RHEA:24212]
  Cofactors: Mg(2+)
  Evidence for the pathway: by sequence model

Sub-pathway: thiamine phosphate from 4-amino-2-methyl-5-diphosphomethylpyrimidine and 4-methyl-5-(2-phosphoethyl)-thiazole
Step 1 of 1: Thiamine-phosphate synthase, gene thiE (LAF_0801), UniProt B2GBV5, EC 2.5.1.3
  2-[(2R,5Z)-2-carboxy-4-methylthiazol-5(2H)-ylidene]ethyl phosphate + 4-amino-2-methyl-5-(diphosphooxymethyl)pyrimidine + 2 H(+) = thiamine phosphate + CO2 + diphosphate [RHEA:47844]
  2-(2-carboxy-4-methylthiazol-5-yl)ethyl phosphate + 4-amino-2-methyl-5-(diphosphooxymethyl)pyrimidine + 2 H(+) = thiamine phosphate + CO2 + diphosphate [RHEA:47848]
  4-methyl-5-(2-phosphooxyethyl)-thiazole + 4-amino-2-methyl-5-(diphosphooxymethyl)pyrimidine + H(+) = thiamine phosphate + diphosphate [RHEA:22328]
  Cofactors: Mg(2+)
  Evidence for the pathway: by sequence model

Pathway: thiamine diphosphate biosynthesis (cofactor biosynthesis) in Limosilactobacillus fermentum (strain NBRC 3956 / LMG 18251) (Lactobacillus fermentum).
